Neutrophil collagenase (gene MMP8, UniProt P22894, HMDBP07814, locus 11q22.3); also called MMP-8, Matrix metalloproteinase-8, PMNL collagenase, PMNL-CL

Organism: Homo sapiens
EC: 3.4.24.34
Location: Secreted; Cytoplasmic granule; extracellular space; extracellular matrix (Probable)
General function: Involved in metalloendopeptidase activity
Specific function: Can degrade fibrillar type I, II, and III collagens
Domains: Hemopexin (PF00045), Peptidase_M10 (PF00413), PG_binding_1 (PF01471)

Associated metabolites:
Calcium; Marimastat (PMID 10852638, 10669951)

Gene Ontology:
Component: extracellular matrix; extracellular region part
Function: metalloendopeptidase activity; endopeptidase activity; metallopeptidase activity; peptidase activity, acting on l-amino acid peptides; peptidase activity; ion binding; calcium ion binding; zinc ion binding; transition metal ion binding; hydrolase activity; catalytic activity; binding; metal ion binding; cation binding
Process: macromolecule metabolic process; metabolic process; protein metabolic process; proteolysis

References:
PMID 15489334, PMID 2164002, PMID 2159879, PMID 1662606, PMID 2176876, PMID 2169256, PMID 2169766, PMID 1330697, PMID 8137810, PMID 8307185, PMID 7656015, PMID 9249047, PMID 9655333